# cdh, CDP-diacylglycerol phosphotidylhydrolase (Escherichia coli K-12)

Lipid-related gene in the LIPID MAPS Proteome Database (LMP007726). Gene ID 948410. UniProt P06282.

Synonyms: ECK3910; JW3889; pnuE; ushB
Summary: It is unclear if Cdh(E.c.) has UshB or PnuE activity. [More information is available at EcoGene: EG10138].
Catalytic Activity: CDP-diacylglycerol + H(2)O = CMP + phosphatidate.
Pathway: Phospholipid metabolism; CDP-diacylglycerol degradation; phosphatidate from CDP-diacylglycerol: step 1/1.
Similarity: Belongs to the Cdh family. {ECO:0000305}.
Subcellular Location: Cell inner membrane; Single-pass membrane protein.
KEGG pathways: Glycerophospholipid metabolism
GO function: CDP-diacylglycerol diphosphatase activity (IDA)
GO process: CDP-diacylglycerol catabolic process (IMP); phospholipid biosynthetic process (IEA)
GO component: integral component of membrane (IEA); plasma membrane (IEA)
Domains: CDP-diacylglyc_Pase; CDP-diacylglyc_Pase_proteobac; HIT-like